Automatic matches of the figure's words to Homo sapiens gene names (unchecked): SLC38A1, SLC1A5, SLC38A7, SLC7A6, SLC1A3, GLS, GLUL, SLC1A2, GLUD1, GCLC, SOD1, GSS, SLC7A11, CAT, GPX8

Caption: Hypothesized pathway and consequences of glutamine uptake in 2 h post METH STR microglia. Binge dose METH leads to neuronal release of glutamate. Glutamate is taken up by astrocytes, converted to glutamine, and released to the extracellular space. Upregulation of genes for several glutamine transporters suggests the enhanced uptake of glutamine by microglia. The potential increased levels of glutamine would stoichiometrically be converted to glutamate and ammonia []. The resulting enhanced levels of glutamate may be met by the enhanced expression of Gclc, the gene for the first rate-limiting enzyme in glutathione synthesis, and enhanced expression of Slc7a11, the gene for a cystine/glutamate transporter. This combination may drive the enhanced synthesis of γ-glutamylcysteine and the reduced form of glutathione (GSH). The utility of GSH to participate in detoxifying reactive species may be thwarted by the concurrent downregulation of genes for several glutathione-S-transferases (GSTs). Enhanced expression of Sod1 via the IPA-predicted enhancement NRF2 signaling may serve to partially reduce the amounts of METH-generated reactive oxygen species. However, there is incomplete conversion of the resulting toxic hydrogen peroxide to water and alcohol and accompanying generation of oxidized glutathione due to the downregulation of genes for catalase (Cat) and glutathione peroxidase 8 (Gpx8), respectively. Other sources of toxic species resulting from enhanced uptake of glutamine by microglia could be the enhanced presence/release of ammonia after the conversion of glutamine to glutamate via the concurrent downregulation of glutamate dehydrogenase 1 (Glud1) as well as the enhanced export of glutamate via upregulated Slc7a11. Changes in gene expression are denoted by text color and font for the gene symbol: Green = no significant change. Red, bold = significant upregulation. Blue, bold = significant downregulation. Gene expression data can be found in .
Paper: Evaluation of Microglia/Macrophage Cells from Rat Striatum and Prefrontal Cortex Reveals Differential Expression of Inflammatory-Related mRNA after Methamphetamine. Joanne S. Kays, et al. Brain Sci. 2019 Dec;9(12):340. PMC6955783, Figure 6
Pathway figure: Hypothesized pathway and consequences of glutamine uptake in 2 h post METH STR microglia
